A KEGG ortholog group

## Reactions catalysed
* Arachidonate + Oxygen <=> 15(S)-HPETE (R01593)

## Pathways
* Arachidonic acid metabolism (map00590)
* Metabolic pathways (map01100)

## Functional classification
* Enzymes > 1. Oxidoreductases > 1.13  Acting on single donors with incorporation of molecular oxygen (oxygenases) > 1.13.11  With incorporation of two atoms of oxygen > 1.13.11.33  this ortholog

Name of this ortholog: arachidonate 15-lipoxygenase
KEGG ortholog K19246
Symbol: loxA
EC: 1.13.11.33

## Genes in model organisms
* Pseudomonas aeruginosa PAO1: PA1169

## Cross-references
* GO: 0050473

## References
* Vance RE et al. The opportunistic pathogen Pseudomonas aeruginosa carries a secretable arachidonate 15-lipoxygenase. Proc Natl Acad Sci U S A 101:2135-9 (2004) PMID:14766977
